Organism: Homo sapiens

Regulation collected from pathway and interaction resources:
Binding partners, no direction known: FOS [KEGG]; NFKB1 [KEGG]

Intercellular roles and location: intracellular, receptor, transmembrane

Target: CERS1
Identifier: P27544
Protein name: Ceramide synthase 1